MNXR134598: reaction in the MetaNetX namespace

Reaction: NADH + (3S,4R)-3,4-dihydrophenanthrene-3,4-diol + O2 = phenanthrene + NAD(+)
Not balanced or not checked.
Compounds:
- NADH (MNXM10; chebi:57945), C21H27N7O14P2, charge -2, SMILES NC(=O)C1=CN([C@@H]2O[C@H](COP(=O)([O-])OP(=O)([O-])OC[C@H]3O[C@@H](N4C=NC5=C4N=CN=C5N)[C@H](O)[C@@H]3O)[C@@H](O)[C@H]2O)C=CC1
- (3S,4R)-3,4-dihydrophenanthrene-3,4-diol (MNXM2749; chebi:15386), C14H12O2, charge 0, SMILES O[C@@H]1C2=C3C=CC=CC3=CC=C2C=C[C@@H]1O
- O2 (MNXM735438; chebi:15379), O2, charge 0, SMILES O=O
- phenanthrene (MNXM3689; chebi:28851), C14H10, charge 0, SMILES C1=CC2=CC=C3C=CC=CC3=C2C=C1
- NAD(+) (MNXM8; chebi:57540), C21H26N7O14P2, charge -1, SMILES NC(=O)C1=CC=C[N+]([C@@H]2O[C@H](COP(=O)([O-])OP(=O)([O-])OC[C@H]3O[C@@H](N4C=NC5=C4N=CN=C5N)[C@H](O)[C@@H]3O)[C@@H](O)[C@H]2O)=C1
EC numbers: 1.13.11.-

The same reaction in each source database:
- ModelSEED rxn04075: NAD + Phenanthrene = NADH + O2 + H+ + (+)-cis-3,4-Dihydrophenanthrene-3,4-diol
